Reaction: N-Butylformamide <-> Formate + Butylamine (SABIO-RK)
MetaNetX Reaction: MNXR144475

Arthrobacter pascens: N-substituted formamide deformylase (EC 3.5.1.91), nfdA (Q68AP4). Source: Amine-synthesizing enzyme N-substituted formamide deformylase: screening, purification, characterization, and gene cloning (PMID 15358859).
  - N-Butylformamide + H2O => Formate + Butylamine; rate law Michaelis-Menten; pH 7.5, 25 °C; Km(N-Butylformamide) 0.0075 M, Vmax 0.000105 mol s^-1 g^-1